RGS3: pathway-derived functional interactions
Reactome functional interaction network. Organism: Homo sapiens.

- RGS3 acts on [activation, same complex, shared input] GNA11, GNA14, GNA15, GNAQ.
- RGS3 acts on [catalysis, same complex, shared input] GNAI1, GNAI2, GNAI3.
- RGS3 acts on [catalysis] GNAO1.
- RGS3 is functionally linked, without direction, to [same complex, shared input] EFNB1, EPHB1, EPHB2, GNAT3.